Organism: Escherichia coli K-12 MG1655
Source: RegulonDB 14.5
Location: 638945-641318, forward strand
Promoter sequences: the transcription start is the capital letter

Genes in order:
1. ahpC (b0605): alkyl hydroperoxide reductase, AhpC component
2. ahpF (b0606): alkyl hydroperoxide reductase, AhpF component

Transcription units:
- ahpF, from promoter ahpFp (sigma24), start -751 from ahpF, sequence tagatgtccttgattaacaccaaaattaaaccttttaaaaaccaggcattcaaaaacggcGaattcatcgaaatcaccgaa. Weak evidence.
- ahpC, ahpF, from promoter ahpCp2 (sigma70), start -252 from ahpC, sequence taggtaagagcttagatcaggtgattgccctttgtttatgagggtgttgtaatccatgtcGttgttgcatttgtaagggca; activated by OxyR. Weak evidence, PMID 7644465, 23646895, 11443092, 31992590.
- ahpC, ahpF, from promoter ahpCp1 (sigma70), start -24 from ahpC, sequence atcgatttgataatggaaacgcattagccgaatcggcaaaaattggttaccttacatctcAtcgaaaacacggaggaagta; activated by OxyR; repressed by MetJ-SAM. Weak evidence, PMID 7644465, 23646895, 11443092, 31992590.

Operon: ahpCF
